Pathway: AMP biosynthesis via salvage pathway
Organism: Zymomonas mobilis subsp. mobilis (strain ATCC 31821 / ZM4 / CP4)

Class: Purine metabolism

Sub-pathway: AMP from ADP
Step 1 of 1: Adenylate kinase, gene adk (ZMO0538), UniProt Q5NQ43, EC 2.7.4.3
  AMP + ATP = 2 ADP [RHEA:12973]
  Location: Cytoplasm
  Function: Catalyzes the reversible transfer of the terminal phosphate group between ATP and AMP. Plays an important role in cellular energy homeostasis and in adenine nucleotide metabolism.
  Evidence for the pathway: by sequence model
